# alpha,alpha'-Diethyl-4,4'-bis(2-propynyloxy)stilbene
KEGG compound C15066

Properties:
  Formula: C24H24O2
  Exact mass: 344.1776
  Mol weight: 344.4462

Classification:
  Lipids > PK  Polyketides > PK13 Aromatic polyketides > PK1309 Diphenyl ethers, biphenyls, dibenzyls and stilbenes

Cross-references:
  PubChem: 17396063
  ChEBI: 79586
  LIPIDMAPS: LMPK13090025
  NIKKAJI: J2.791.807G
